19-Oxoandrostendione (cpd03142) in ModelSEED biochemistry

formula C19H24O3, charge 0, mass 300.0; SMILES C[C@]12CC[C@H]3[C@@H](CC=C4CC(=O)CC[C@@]43C=O)[C@@H]1CCC2=O; InChIKey ITHWDRNSJUDUIQ-BGJMDTOESA-N

Synonyms: 19-Aldehydo-4-androstene-3,17-dione; 19-Aldoandrostenedione; 19-Keto-delta(4) androstene-3,17-dione; 19-Oxo-delta(4) androstene-3,17-dione; 19-Oxoandrost-4-ene-3,17-dione; 19-Oxoandrostenedione; 19-oxo-androst-4-ene-3,17-dione; 19-oxoandro-4-stene-3,17-dione

KEGG C05297; MetaCyc CPD66-25; ChEBI 799

Formed in:
- NADPH + 19-Hydroxyandrostenedione => NADP + 3 H+ + 19-Oxoandrostendione (rxn03257)
- NADPH + O2 + H+ + 19-Hydroxyandrostenedione => 2 H2O + NADP + 19-Oxoandrostendione (rxn11616)
- H2O + Formate + Estrone + Oxidized flavoprotein <=> O2 + 19-Oxoandrostendione + Reduced flavoprotein (rxn11956, EC 1.14.14.1)
- O2 + 19-Hydroxyandrostenedione + Reduced flavoprotein <=> 2 H2O + 19-Oxoandrostendione + Oxidized flavoprotein (rxn12000, EC 1.14.14.1)
- O2 + 19-Hydroxyandrostenedione + Reduced-Flavoproteins <=> 2 H2O + H+ + 19-Oxoandrostendione + Oxidized-Flavoproteins (rxn26975, EC 1.14.14.1)
- O2 + 19-Hydroxyandrostenedione + Reduced flavin <=> 2 H2O + H+ + 19-Oxoandrostendione + Flavin (rxn46520)
- O2 + 19-Hydroxyandrostenedione + reduced [NADPH--hemoprotein reductase] <=> 2 H2O + H+ + 19-Oxoandrostendione + oxidized [NADPH--hemoprotein reductase] (rxn50775)
Consumed in:
- NADPH + O2 + 19-Oxoandrostendione => H2O + NADP + Formate + Estrone (rxn01691, EC 1.14.14.1)
- O2 + 19-Oxoandrostendione + Reduced-Flavoproteins <=> H2O + Formate + 2 H+ + Estrone + Oxidized-Flavoproteins (rxn26976, EC 1.14.14.1)
- O2 + 19-Oxoandrostendione + Reduced flavin <=> H2O + Formate + 2 H+ + Estrone + Flavin (rxn48294)
- O2 + 19-Oxoandrostendione + reduced [NADPH--hemoprotein reductase] <=> H2O + Formate + 2 H+ + Estrone + oxidized [NADPH--hemoprotein reductase] (rxn50776)